MNXR172307: mannosylglycerate synthase

Reaction: Mannosylglycerate (MNXM1099756) + GDP (MNXM1103285) = GDP-alpha-D-mannose (MNXM1104188) + (R)-glycerate (MNXM1136254)
Not balanced or not checked.
EC numbers: 2.4.1.269 (mannosylglycerate synthase)

The same reaction in each source database:
- SABIO-RK 14443: D-Glycerate + GDPmannose = GDP + Mannosylglycerate
